Category: LYR motif containing
Organism: Homo sapiens
Source: HGNC, mainclass

Members (10):
ETFRF1, LYRM1, LYRM2, LYRM4, LYRM7, LYRM9, NDUFA6, NDUFB9, SDHAF1, SDHAF3